V-ATPase

Organism: Plasmodium falciparum 3D7
Source: Malaria Parasite Metabolic Pathways (MPMP)

Roles in the map and the genes that fill them:
- V-type ATPase V0 subunit e, putative: PF3D7_0721900
- V-type proton ATPase 21 kDa proteolipid subunit, putative (EC 3.6.3.14): PF3D7_1354400
- V-type proton ATPase c 16 kDa proteolipid subunit (EC 3.6.3.14): PF3D7_0519200 (V-type proton ATPase 16 kDa proteolipid subunit)
- V-type proton ATPase catalytic subunit A (EC 3.6.3.14): PF3D7_1311900
- v-type proton atpase subunit a, putative (EC 3.6.3.14): PF3D7_0806800
- V-type proton ATPase subunit B (EC 3.6.3.14): PF3D7_0406100
- V-type proton ATPase subunit c (EC 3.6.3.14): PF3D7_1464700 (ATP synthase (C/AC39) subunit, putative)
- V-type proton ATPase subunit C, putative (EC 3.6.3.14): PF3D7_0106100
- V-type proton ATPase subunit D, putative (EC 3.6.3.14): PF3D7_1341900
- V-type proton ATPase subunit E, putative (EC 3.6.3.14): PF3D7_0934500
- V-type proton ATPase subunit F, putative (EC 3.6.3.14): PF3D7_1140100
- V-type proton ATPase subunit G, putative (EC 3.6.3.6): PF3D7_1323200
- V-type proton ATPase subunit H, putative (EC 3.6.3.14): PF3D7_1306600

Category: Physiology > The parasite cell membrane
